Organism: Mus musculus
Source: PhosphoSitePlus regulatory sites

Modified sites with a known effect (5):
- S60 phosphorylation: EVSTRSSsTPSIPQS | function: protein degradation; molecular association, regulation | protein binding: 14-3-3 zeta (induced) | PMID 19899799
- S172 phosphorylation: FKKKRSKsADIWRED | function: molecular association, regulation | protein binding: 14-3-3 zeta (induced) | PMID 19899799
- S231 phosphorylation: STCQRANsLGDLYAQ | function: molecular association, regulation | protein binding: 14-3-3 zeta (induced) | PMID 19899799
- Y384 phosphorylation: DRARQGVyENFRREL | function: protein degradation; molecular association, regulation | process: cell motility, altered; cytoskeletal reorganization | protein binding: GRB2 (induced); ERK2 (induced); ERK1 (induced) | note: Grb2-Sos1 | PMID 19285946
- Y829 phosphorylation: PQPEEDIyELLYKEI | domain RBD | process: cytoskeletal reorganization | note: important for BDNF-induced neurite outgrowth | PMID 16801538

Protein: Tiam1 (T cell lymphoma invasion and metastasis 1)
Protein type: GEF; GEF, Rac/Rho; Motility/polarity/chemotaxis; Oncoprotein
UniProt: Q60610
